A KEGG ortholog group

Functional classification:
  KEGG Orthology (KO) > Brite Hierarchies > Protein families: metabolism > Peptidases and inhibitors
  Enzymes > 3. Hydrolases > 3.4  Acting on peptide bonds (peptidases) > 3.4.24  Metalloendopeptidases > 3.4.24.37  this ortholog
  Peptidases and inhibitors > Metallo peptidases > Family M3

This ortholog is saccharolysin.
KEGG ortholog K01405
Symbol: PRD1
EC: 3.4.24.37

Genes in model organisms:
  Saccharomyces cerevisiae (budding yeast): PRD1

References:
  Buchler M et al. Proteinase yscD (oligopeptidase yscD). Structure, function and relationship of the yeast enzyme with mammalian thimet oligopeptidase (metalloendopeptidase, EP 24.15). Eur J Biochem 219:627-39 (1994) PMID:8307027
